Organism: Idiomarina baltica OS145
Source: RegPrecise 3
Regulator type: Transcription factor
Regulation mode: repressor
Size: 2 genes in 2 operons
Method: comparative genomics reconstruction; positions are relative to the first gene's start codon

Regulated operons:
- omr. Site: GTAATGTTATATTATCACATTAA at -67 (score 6.5). Genes: omr (OS145_12066): Zinc-regulated outer membrane receptor.
- PF03203. Site: CGTATGTTATAATATAACAGGCT at -43 (score 5.7). Genes: PF03203 (OS145_08107): MerC-like membrane protein.

Regulon: Zur regulon
Biological process: Zinc homeostasis
Effector: Zinc ion, (Zn2+)
Regulator family: FUR
Regulator locus tag: OS145_05740
Regulog: Zur - Alteromonadales
